Protein complexes predicted from mass spectrometry experiments, hu.MAP 3.0, confidence level 6 of 6 (1 is the highest)
Organism: Homo sapiens

Complex 12842.1: CLDN7, PAQR5
Complex 12843.1: ELAVL3, DAZL
Complex 12844.1: TMED8, FUNDC1, MAFB
Complex 12845.1: ZNF688, GALK2, PABPC3
Complex 12846.1: POU2F2, DDX60, AQP3, DNAJC1, TMEM147
Complex 12847.1: CD300LB, RAD51B, XRCC2, RAD51D, OAT, GADD45A, CINP, DKKL1
Complex 12848.1: GLRA3, GCNT3, GABRB3, GABRB2, GABRA6
Complex 12849.1: ANK1, FIG4, PIKFYVE
Complex 12850.1: LAT, ZDHHC20, TMEM130, ZDHHC3
Complex 12851.1: CHRNB2, OCA2, SCARF2
Complex 12852.1: ANO9, IL6R, ANO4
Complex 12853.1: PRKCG, PRKCB, PRKCA
Complex 12854.1: CKM, CKB, P12532, CKMT2, ASB9, AP5M1
Complex 12855.1: TACC1, TACC2, VASP, CASP7, CKAP5, TUSC1, RORB, SLAIN1, ARX, SLAIN2, TACC3
Complex 12856.1: ENC1, LCMT2, CCIN, NUDCD3, ADAD2
Complex 12857.1: P2RY10, HSD17B7, ITPK1, TTC38
Complex 12858.1: TPR, TEN1, CPEB1, CCDC88C
Complex 12859.1: ASCC1, ALKBH3, ASCC2
Complex 12860.1: IL9R, DLK2, ZDHHC18
Complex 12861.1: LRAT, RBIS, DBNDD1
Complex 12862.1: OR2S2, UBQLN1
Complex 12863.1: TOMM20, PGAP3, DERL1
Complex 12864.1: MYH7B, ATP2C2, RLN2, ACTN3, ATP1A4, C5orf24, SETD7, CHFR, LRRCC1, AP4B1
Complex 12865.1: ANO9, CRYZL1, IL6R, ANO4, PPP1R21, GATD1, TCP10L, TBCK, FERRY3, PLA2G2D
Complex 12866.1: AVP, PCSK1, GALP, B4GALT6
Complex 12867.1: PCBP3, LGALSL, HDAC10
Complex 12868.1: TULP1, TULP3, SCO1, UBA1, TUB, SMYD5, ANKRD54, TTC21B, IFTAP, WDR19, IFT43, IFT140, LYSMD1, IFT122, WDR35, ZKSCAN5
Complex 12869.1: COPE, COPB2, ARCN1, COPB1, COPA, COPZ1, KCNJ10, KCNJ12, HTR3D, SACM1L, COPZ2, COPG2, BCAP29, ERGIC3, NSG2, COPG1
Complex 12870.1: ARHGEF37, JAM2, ICA1, PRXL2C, ICA1L, FBF1, TOP1MT, CEP89, CITED2, JAM3, PICK1, FHOD1
Complex 12871.1: TPSB2, TUBB8
Complex 12872.1: FABP3, NME5
Complex 12873.1: TDRD7, GAS2L2, GNE
Complex 12874.1: DUS1L, SLCO4C1, FLAD1, FSCN3, FOXD3, SLC45A1
Complex 12875.1: TNFRSF9, AGPAT5, COX16
Complex 12876.1: SLC2A4, RGS19, FMN1, CYP2S1
Complex 12877.1: OR10H2, IL10RB, ANO5, PIGQ, ABCB9, MARCHF4
Complex 12878.1: NICOL1, LRRC52
Complex 12879.1: GXYLT2, SLC24A3
Complex 12880.1: SRD5A2, PIK3IP1, RBM24, RBM38
Complex 12881.1: VCAN, BCAN, IL17F
